Reaction: 1-Naphthoic acid + CYP73A1 <-> Enzyme-inhibitor complex (SABIO-RK)

Helianthus tuberosus: trans-cinnamate 4-monooxygenase (EC 1.14.14.91), CYP73A1 (Q04468). Source: Design of fluorescent substrates and potent inhibitors of CYP73As, P450s that catalyze 4-hydroxylation of cinnamic acid in higher plants (PMID 9398253).
  1-Naphthoic acid + CYP73A1 => Enzyme-inhibitor complex; tissue tuber